A lipid-related gene of Caenorhabditis elegans (LIPID MAPS Proteome Database).

GO process: carbohydrate metabolic process (IEA); defense response to Gram-negative bacterium (IMP); defense response to Gram-positive bacterium (IMP); innate immune response (IMP)
Domains: Glycoside hydrolase superfamily; Glycoside hydrolase, catalytic domain

The entry described above is lys-2, Protein LYS-2 (Caenorhabditis elegans).